Pathway: tetrahydrofolate interconversion
Organism: Zymomonas mobilis subsp. mobilis (strain ATCC 31821 / ZM4 / CP4)

Class: One-carbon metabolism

Member: Formate--tetrahydrofolate ligase, gene fhs (ZMO0454), UniProt Q5NQC7, EC 6.3.4.3
  (6S)-5,6,7,8-tetrahydrofolate + formate + ATP = (6R)-10-formyltetrahydrofolate + ADP + phosphate [RHEA:20221]
  Evidence for the pathway: by sequence model
Member: Bifunctional protein FolD, gene folD (ZMO0914), UniProt Q5NP22, EC 1.5.1.5, 3.5.4.9
  (6R)-5,10-methylene-5,6,7,8-tetrahydrofolate + NADP(+) = (6R)-5,10-methenyltetrahydrofolate + NADPH [RHEA:22812]
  (6R)-5,10-methenyltetrahydrofolate + H2O = (6R)-10-formyltetrahydrofolate + H(+) [RHEA:23700]
  Function: Catalyzes the oxidation of 5,10-methylenetetrahydrofolate to 5,10-methenyltetrahydrofolate and then the hydrolysis of 5,10-methenyltetrahydrofolate to 10-formyltetrahydrofolate.
  Evidence for the pathway: by sequence model
Member: Serine hydroxymethyltransferase, gene glyA (ZMO1201), UniProt Q5NN85, EC 2.1.2.1
  (6R)-5,10-methylene-5,6,7,8-tetrahydrofolate + glycine + H2O = (6S)-5,6,7,8-tetrahydrofolate + L-serine [RHEA:15481]
  Cofactors: pyridoxal 5'-phosphate
  Location: Cytoplasm
  Function: Catalyzes the reversible interconversion of serine and glycine with tetrahydrofolate (THF) serving as the one-carbon carrier. This reaction serves as the major source of one-carbon groups required for the biosynthesis of purines, thymidylate, methionine, and other important biomolecules. Also exhibits THF-independent aldolase activity toward beta-hydroxyamino acids, producing glycine and aldehydes, via a retro-aldol mechanism.
  Evidence for the pathway: by sequence model
